Kulyashov2020 - Genome-Scale Metabolic Model for Geobacillus icigianus (BioModels BIOMD0000001091): Cysteine and methionine metabolism
Organism: Geobacillus icigianus
35 reactions and 57 genes.
The model assigns no subsystems; reactions are grouped by the KEGG pathway of their KEGG reaction, so a group may be only a fragment of its pathway.

1. acetyl-CoA:L-serine O-acetyltransferase, EC 2.3.1.30
   Acetyl-CoA + L-Serine -> O-Acetyl-L-serine + CoA  (cytosol)
   Genes: EP10_11885 and KFX32753.1

2. O3-acetyl-L-serine:hydrogen-sulfide 2-amino-2-carboxyethyltransferase, EC 2.5.1.47, 2.5.1.65
   O-Acetyl-L-serine + H2S -> Acetate + L-Cysteine  (cytosol)
   Genes: EP10_00470 and EP10_14950 and KFX31542.1 and KFX36743.1 and KFX36247.1

3. O-Acetyl-L-homoserine succinate-lyase (adding cysteine), EC 2.5.1.48
   O-Acetyl-L-homoserine + L-Cysteine <-> Acetate + Cystathionine + H+  (cytosol)
   Genes: KFX35062.1 and KFX36246.1 and KFX35063.1 and EP10_04835

4. L-cystathionine cysteine-lyase (deaminating; 2-oxobutanoate-forming), EC 4.4.1.1
   Cystathionine + H2O -> 2-Oxobutyrate + L-Cysteine + NH3  (cytosol)
   Genes: EP10_01510

5. L-Cysteine hydrogen-sulfide-lyase (deaminating; pyruvate-forming), EC 4.4.1.8, 4.4.1.1
   L-Cysteine + H2O -> H2S + H+ + NH3 + Pyruvate  (cytosol)
   Genes: EP10_01510 or (KFX35386.1 and EP10_04830 and EP10_04525)

6. O4-succinyl-L-homoserine:hydrogen sulfide S-(3-amino-3-carboxypropyl)transferase, EC 2.5.1.48, 2.5.1.-
   H2S + O-Succinyl-L-homoserine -> Homocysteine + Succinate  (cytosol)
   Genes: EP10_02995

7. 5-Methyltetrahydropteroyltri-L-glutamate:L-homocysteine S-methyltransferase, EC 2.1.1.14
   Homocysteine + 5-Methyltetrahydropteroyltri-L-glutamate <-> L-Methionine + Tetrahydropteroyltri-L-glutamate  (cytosol)
   Genes: EP10_01455 and KFX36421.1

8. ATP:L-methionine S-adenosyltransferase, EC 2.5.1.6
   ATP + H2O + L-Methionine -> S-Adenosyl-L-methionine + H+ + Phosphate + PPi  (cytosol)
   Genes: KFX33208.1 and EP10_09910

9. S-Adenosyl-L-methionine:DNA (cytosine-5-)-methyltransferase, EC 2.1.1.37
   S-Adenosyl-L-methionine + DNA cytosine -> S-Adenosyl-homocysteine + DNA 5-methylcytosine + H+  (cytosol)
   Genes: EP10_01525

10. S-Adenosyl-L-homocysteine homocysteinylribohydrolase, EC 3.2.2.9
   S-Adenosyl-homocysteine + H2O <-> Adenine + S-Ribosylhomocysteine  (cytosol)
   Genes: KFX36248.1 and EP10_01520

11. Methylthioadenosine methylthioribohydrolase, EC 3.2.2.9, 3.2.2.16
   5-Methylthioadenosine + H2O <-> 5-Methylthio-D-ribose + Adenine  (cytosol)
   Genes: KFX36248.1 and EP10_01520

12. ATP:S5-methyl-5-thio-D-ribose 1-phosphotransferase, EC 2.7.1.100
   5-Methylthio-D-ribose + ATP <-> methylthioribose-1-phosphate + ADP + H+  (cytosol)
   Genes: EP10_00110

13. 5-Methylthio-5-deoxy-D-ribose-1-phosphate ketol-isomerase, EC 5.3.1.23
   methylthioribose-1-phosphate <-> methylthioribulose-1-phosphate  (cytosol)
   Genes: KFX36817.1 and EP10_00105

14. S-methyl-5-thio-D-ribulose-1-phosphate hydro-lyase, EC 4.2.1.109
   methylthioribulose-1-phosphate -> H2O + 2,3-diketo5-methylthio-1-phosphopentane  (cytosol)
   Genes: KFX36823.1 and EP10_00135

15. 2,3-diketo-5-methylthiopentyl-1-phosphate keto---enol-isomerase, EC 5.3.2.5, 3.1.3.77
   2,3-diketo5-methylthio-1-phosphopentane <-> 2-Hydroxy-3-keto-5-methylthiopentenyl-1-phosphate  (cytosol)
   Genes: KFX36821.1 and EP10_00125

16. 2-hydroxy-5-(methylthio)-3-oxopent-1-enyl phosphate phosphohydrolase, EC 3.1.3.77, 3.1.3.87
   2-Hydroxy-3-keto-5-methylthiopentenyl-1-phosphate + H2O -> 1,2-dihydroxy-3-keto-5-methylthiopentene + Phosphate  (cytosol)
   Genes: EP10_00130 and KFX36822.1

17. 1,2-dihydroxy-5-(methylthio)pent-1-en-3-one:oxygen oxidoreductase (formate-forming), EC 1.13.11.54
   1,2-dihydroxy-3-keto-5-methylthiopentene + O2 -> 4-methylthio 2-oxobutyrate + Formate + 2 H+  (cytosol)
   Genes: EP10_00140

18. R07396, EC 2.6.1.57, 2.6.1.5
   4-methylthio 2-oxobutyrate + L-Glutamate <-> 2-Oxoglutarate + L-Methionine  (cytosol)
   Genes: EP10_00120

19. L-methionine:oxidized-thioredoxin S-oxidoreductase, EC 1.8.4.14, 1.8.4.13
   H2O + L-Methionine + trdox <-> L-Methionine S-oxide + trdrd  (cytosol)
   Genes: EP10_07130

20. O-acetyl-L-homoserine acetate-lyase (L-homocysteine forming)
   O-Acetyl-L-homoserine + trdrd + H2S2O3 -> Acetate + H+ + Homocysteine + Sulfite + trdox  (cytosol)
   Genes: EP10_02995 and EP10_04835

21. 5-Methyltetrahydrofolate:L-homocysteine S-methyltransferase, EC 2.1.1.13
   5-Methyltetrahydrofolate + Homocysteine <-> L-Methionine + Tetrahydrofolate  (cytosol)
   Genes: EP10_07930

22. S-Adenosyl-L-homocysteine hydrolase, EC 3.3.1.1
   S-Adenosyl-homocysteine + H2O <-> Adenosine + Homocysteine  (cytosol)
   Genes: KFX32840.1

23. 3-Mercaptopyruvate:cyanide sulfurtransferase, EC 2.8.1.2
   Mercaptopyruvate + Sulfite <-> Pyruvate + H2S2O3  (cytosol)
   Genes: EP10_08530 and KFX33685.1

24. 3-sulfolactate bisulfite-lyase, EC 4.4.1.24
   3-Sulfolactate <-> Pyruvate + Sulfite  (cytosol)
   Genes: KFX30965.1

25. S-adenosyl-L-methionine carboxy-lyase [(5-deoxy-5-adenosyl)(3-aminopropyl)methylsulfonium-forming], EC 4.1.1.50
   S-Adenosyl-L-methionine + H+ -> S-Adenosylmethioninamine + CO2  (cytosol)
   Genes: EP10_07225

26. S-adenosylmethioninamine:putrescine 3-aminopropyltransferase, EC 2.5.1.16
   S-Adenosylmethioninamine + Putrescine -> 5-Methylthioadenosine + H+ + Spermidine  (cytosol)
   Genes: EP10_13715 and KFX31813.1 and KFX33943.1 and EP10_08015

27. O-acetyl-L-homoserine:hydrogen sulfide S-(3-amino-3-carboxypropyl)transferase, EC 2.5.1.49, 4.2.99.10
   O-Acetyl-L-homoserine + H2S -> Acetate + Homocysteine  (cytosol)
   Genes: EP10_02995 and EP10_04835

28. ATP:L-aspartate 4-phosphotransferase, EC 2.7.2.4
   L-Aspartate + ATP <-> 4-Phospho-L-aspartate + ADP  (cytosol)
   Genes: (EP10_17255 and EP10_02885) or (KFX35633.1 and EP10_03425)

29. L-Aspartate-4-semialdehyde:NADP+ oxidoreductase (phosphorylating), EC 1.2.1.11
   4-Phospho-L-aspartate + H+ + NADPH -> L-Aspartate4-semialdehyde + NADP + Phosphate  (cytosol)
   Genes: (EP10_17245 and KFX31171.1) or (EP10_17245 and KFX31171.1)

30. L-Homoserine:NAD+ oxidoreductase, EC 1.1.1.3
   L-Homoserine + NAD <-> L-Aspartate4-semialdehyde + H+ + NADH  (cytosol)
   Genes: (EP10_04680 and KFX35413.1) or (EP10_04680 and KFX35413.1)

31. L-homoserine:NADP+ oxidoreductase, EC 1.1.1.3
   L-Homoserine + NADP <-> L-Aspartate4-semialdehyde + H+ + NADPH  (cytosol)
   Genes: (EP10_04680 and KFX35413.1) or (EP10_04680 and KFX35413.1)

32. Acetyl-CoA:L-homoserine O-acetyltransferase, EC 2.3.1.31
   Acetyl-CoA + L-Homoserine -> O-Acetyl-L-homoserine + CoA  (cytosol)
   Genes: EP10_03420

33. 3-Mercaptolactate:NAD+ oxidoreductase, EC 1.1.1.27
   3-Mercaptolactate + NAD <-> H+ + Mercaptopyruvate + NADH  (cytosol)
   Genes: EP10_05275

34. Succinyl-CoA:L-homoserine O-succinyltransferase, EC 2.3.1.46
   L-Homoserine + Succinyl-CoA -> CoA + O-Succinyl-L-homoserine  (cytosol)
   Genes: EP10_11215 and KFX32863.1

35. O-Succinyl-L-homoserine succinate-lyase (deaminating; 2-oxobutanoate-forming), EC 2.5.1.48
   H2O + O-Succinyl-L-homoserine -> 2-Oxobutyrate + H+ + NH3 + Succinate  (cytosol)
   Genes: KFX35062.1 and KFX36246.1 and KFX35063.1 and EP10_04835